Organism: Homo sapiens

Regulation collected from pathway and interaction resources:
1. Signalling regulators without a cited paper, each acts on [this gene product]: GDNF [Fantom5, STRING, iTALK]

Intercellular roles and location: cell surface, intracellular, plasma membrane, transmembrane, transporter

Target: SLC44A5
Identifier: Q8NCS7
Protein name: Choline transporter-like protein 5